slc7a3a (ZFIN:ZDB-GENE-041114-206)
GO-CAM causal activity model. Organism: Danio rerio.

Annotated activities:
- slc7a3a acts causally upstream of or within fatty acid metabolic process [mutant phenotype: PMID 25130427]
- slc7a3a acts causally upstream of or within triglyceride metabolic process [mutant phenotype: PMID 25130427]